Pathway figure: Mouse models used to study the PI3K/AKT/mTOR axis in PCa
Paper: From genomics to functions: preclinical mouse models for understanding oncogenic pathways in prostate cancer. Chuan Yu, et al. Am J Cancer Res. 2019;9(10):2079-2102. PMC6834478, Figure 2
Text mining of the figure suggests these Homo sapiens genes: PTEN, DEPTOR, PML, TSC1, RHEB, TTI1

Caption: Mouse models used to study the PI3K/AKT/mTOR axis in PCa. Major components of the PI3K/AKT/mTOR pathway and their molecular signaling relationships are shown. Pioneer papers that described the GEM models of the individual components or their interactions are listed.
